Transcriptional feedback in the insulin signalling pathway modulates ageing
Transcriptional feedback in the insulin signalling pathway modulates ageing in both Caenorhabditis elegans and Drosophila melanogaster  †Electronic supplementary information (ESI) available. See DOI: 10.1039/c3mb25485bClick here for additional data file.  . Dobril K. Ivanov, et al. Mol Biosyst. 2013 Jul 4;9(7):1756-1764. PMC3693544, F2

. Overview of the fly insulin and TOR pathways. Legend: rectangles represent genes; diamonds – molecules; triangles – environmental effects; trapezoids – other than IIS or TOR pathways; octagons – transcription factors; green arrow lines represent activation; red t-shaped lines represent inhibition; brown boxes starting with c_ represent complexes.

Candidate Caenorhabditis elegans genes, from OCR of the figure and alias matching: ikb-1, pdk-1, akt-1
Candidate Drosophila melanogaster genes, from OCR of the figure and alias matching: ImpL2, InR, step, dock, Sos, Tak1, chico, Lnk, ras, tor, mTor, B4, slpr, scyl, Dsor1, Mekk1, chrb, hep, Pten, Dredd, r-l, rl, S6KL, gig, puc, Tsc1, sgg, Pdk1, Rheb, cl, ci, raptor, Lst8, wdb, Sesn, Torsin, rictor, Atg1, melt, hpo, 14-3-3epsilon, Sik2, foxo, Thor, Tif-IA, pgc
Candidate Homo sapiens genes, from OCR of the figure and alias matching: LPA, CTNNB1, PTEN, TSC1, PDK1, RHEB, C2, RICTOR, AKT1, EEF2K, SIK2, PGC
